GH2 (Homo sapiens): relations recorded in Comparative Toxicogenomics Database
This database curates links between chemicals and genes. Its gene-to-gene pairs are inferred by rule, often only because both genes are linked to the same chemical, so the cited papers may not show a direct effect.

GH2 is affected by 2,2',4,4'-Tetrabromodiphenyl ether [PMID 31675489]; 2,4,6-tribromophenol [PMID 31675489]; 2,4-dibromophenyl 2,4,6-tribromophenyl ether [PMID 31675489]; 3,3',5,5'-tetrabromobisphenol A [PMID 31675489]; CGP 52608 [PMID 28238834]; benzo[a]pyrene [PMID 27901495]; beta-naphthoflavone [PMID 32858204]; bisphenol A [PMID 31675489]; perfluorooctanoic acid [PMID 37738295]; silicon dioxide [PMID 25895662]; valproic acid [PMID 29154799].
GH2 is in a complex with RORA.